HsiC3 uricase PuuD (hsiC3, PA2366); also called puuD

Organism: Pseudomonas aeruginosa PAO1
Location: Cytoplasmic Membrane